Cd24a: innate immunity interactions
Curated in InnateDB. Organism: Mus musculus.

Cd24a interacts with Hmgb1 (physical association; Hmgb1 dna). coimmunoprecipitation, spleen, PMID 19264983
Cd24a interacts with Siglecg (physical association). coimmunoprecipitation, spleen, PMID 19264983
Complex of 3 interactors (physical association; Cd24a dna). chromatin immunoprecipitation assay, T cell, PMID 21037089
SIGLEC10 interacts with Cd24a (physical association). coimmunoprecipitation, spleen, PMID 19264983